Pathway figure: TCA Cycle Replenishing Pathways in Photosynthetic Purple Non-Sulfur Bacteria Growing with Acetate
Paper: TCA Cycle Replenishing Pathways in Photosynthetic Purple Non-Sulfur Bacteria Growing with Acetate. Ekaterina Petushkova, et al. Life (Basel). 2021 Jul;11(7):711. PMC8307300, F9

Caption: Pathways of glyoxylate, propionyl-CoA and PA/PEP conversion into TCA cycle components. I. Pathways of glyoxylate conversion: the conversion into malate by two malate synthases differing in stability and activators. (EC: 2.3.3.9)—reaction 1; malyl-CoA/(S)-citramalyl-CoA-lyase (EC: 4.1.3.24/4.1.3.25) and (3S)-malyl-CoA-thioesterase. (EC: 3.1.2.30)—reactions 2–3; pathways of glyoxylate conversion through the part of glycerate pathway (reactions 32–35 simultaneously with pathways of PA/PEP conversion into TCA cycle intermediates); pathways of glyoxylate conversion through the β-hydroxyaspartate cycle (reactions 28–31,28). II. Pathways of propionyl-CoA conversion into succinyl-CoA or PA: the methylmalonyl-CoA pathway (reactions 4–6); the methylcitrate pathway (reactions 11, 12 (or 12a–12b), 13, 14); and the pathway of propionyl-CoA oxidation to PA via lactate (reactions 7–10). III. Pathways of PA/PEP conversion into TCA cycle intermediates: PA/PEP carboxylating enzymes (reactions 19, 19a, 20–22); the pathway of fumarate (reactions 23–25) or (S)-malate (reactions 23, 26) formation from PA; cis-aconitate formation from PA and acetyl-CoA (reactions 15–17, 18 (or 17a, 18a, 18b)). The scheme is based on the KEGG Pathway database and pertinent literature analyzed. The functional numbers of enzymes and the description of each function according to KEGG Orthology are presented in the tables under the same number as the catalyzed reaction illustrated in this figure.
